Complex: MCL1-PMAIP1 complex
Organism: Homo sapiens
Complex Portal accession: CPX-304
Also called: MCL1:NOXA complex
Assembly: Heterodimer

Pro-apoptotic complex. BH3 domain-containing PMAIP1 interacts with and inhibits anti-apoptotic MCL-1.

Gene Ontology: Bcl-2 family protein complex (GO:0097136); positive regulation of apoptotic process (GO:0043065)

Components:
- MCL1 (Induced myeloid leukemia cell differentiation protein Mcl-1, UniProt Q07820), 1 copy
- PMAIP1 (Phorbol-12-myristate-13-acetate-induced protein 1, UniProt Q13794), 1 copy

hu.MAP: huMAP3_02086.1
Evidence: physical interaction evidence used in manual assertion (ECO:0000353); intact:EBI-4370352
References: PMID 25618543, PMID 14634621